# Heme synthesis and processing

Organism: Homo sapiens
Source: MitoCarta3.0 (Rath et al. 2021, PMID:33174596)

Members (16):
- CPOX (coproporphyrinogen oxidase): (inner membrane)
- FDX2 (ferredoxin 2): (matrix)
- ABCB10 (ATP binding cassette subfamily B member 10): (inner membrane)
- ABCB6 (ATP binding cassette subfamily B member 6 (LAN blood group)): (outer membrane)
- COX15 (cytochrome c oxidase assembly factor COX15): (inner membrane)
- FABP1 (fatty acid binding protein 1)
- FDXR (ferredoxin reductase): (matrix)
- FDX1 (ferredoxin 1): (matrix)
- ABCB7 (ATP binding cassette subfamily B member 7): (inner membrane)
- FECH (ferrochelatase): (inner membrane)
- SLC25A38 (solute carrier family 25 member 38): (inner membrane)
- HCCS (holocytochrome c synthase): (intermembrane space)
- ALAS1 (5'-aminolevulinate synthase 1): (matrix)
- ALAS2 (5'-aminolevulinate synthase 2): (matrix)
- PPOX (protoporphyrinogen oxidase): (inner membrane)
- COX10 (cytochrome c oxidase assembly factor heme A:farnesyltransferase COX10): (inner membrane)

Parent terms: is a Metals and cofactors
